Nogalonic acid (cpd09168) in ModelSEED biochemistry

formula C20H13O8, charge -1, mass 381.0; SMILES CC(=O)CC(=O)c1c(CC(=O)[O-])cc2c(c1O)C(=O)c1c(O)cccc1C2=O; InChIKey WTOVDVFGOSWBFR-UHFFFAOYSA-M

Synonyms: [4,5-dihydroxy-9,10-dioxo-3-(3-oxobutanoyl)-9,10-dihydroanthracen-2-yl]acetate; [4-hydroxy-5-oxido-9,10-dioxo-3-(3-oxobutanoyl)-9,10-dihydroanthracen-2-yl]acetate; nogalonate

KEGG C12416; MetaCyc CPD-17517; ChEBI 84897

Formed in:
- O2 + H+ + 12-Deoxynogalonic acid => H2O + Nogalonic acid (rxn16168, EC 1.13.12.22)
Consumed in:
- S-Adenosyl-L-methionine + Nogalonic acid <=> S-Adenosyl-homocysteine + NAME (rxn07140, EC 2.1.1.-)